Reaction: alpha-pinene-oxide lyase (ring-opening)
KEGG reaction R04040

Equation:
alpha-Pinene-oxide <=> (Z)-2-Methyl-5-isopropylhexa-2,5-dienal

Compounds:
- alpha-Pinene-oxide (C02759, C10H16O)
- (Z)-2-Methyl-5-isopropylhexa-2,5-dienal (C04435, C10H16O)

Substrate-product pairs:
- alpha-Pinene-oxide / (Z)-2-Methyl-5-isopropylhexa-2,5-dienal (RC01056)

Pathways:
- Pinene, camphor and geraniol degradation (map00907)

Enzymes:
- alpha-pinene-oxide decyclase (EC 5.5.1.10)

Orthologs:
- alpha-pinene-oxide decyclase (K26397)

Cross-references:
- RHEA: 16696
